RHEA:77147: multiple inositol-polyphosphate phosphatase

Enzyme classification: EC 3.1.3.62, multiple inositol-polyphosphate phosphatase
Equation: 1D-myo-inositol 1,4,5,6-tetrakisphosphate + H2O = 1D-myo-inositol 1,4,5-trisphosphate + phosphate
Participants:
- 1D-myo-inositol 1,4,5,6-tetrakisphosphate [1D-myo-inositol 1,4,5,6-tetrakisphosphate(8−)]: CHEBI:57627; formula C6H8O18P4, charge -8; SMILES O=P([O-])([O-])O[C@@H]1[C@@H](OP(=O)([O-])[O-])[C@H](OP(=O)([O-])[O-])[C@@H](O)[C@@H](O)[C@H]1OP(=O)([O-])[O-]
- H2O [water]: CHEBI:15377; formula H2O, charge 0; SMILES O
- 1D-myo-inositol 1,4,5-trisphosphate [1D-myo-inositol 1,4,5-trisphosphate(6−)]: CHEBI:203600; formula C6H9O15P3, charge -6; SMILES O=P([O-])([O-])O[C@@H]1[C@H](O)[C@H](O)[C@@H](OP(=O)([O-])[O-])[C@H](OP(=O)([O-])[O-])[C@H]1O
- phosphate [hydrogenphosphate]: CHEBI:43474; formula HO4P, charge -2; SMILES O=P([O-])([O-])O
Reaction SMILES (left to right): O=P([O-])([O-])O[C@@H]1[C@@H](OP(=O)([O-])[O-])[C@H](OP(=O)([O-])[O-])[C@@H](O)[C@@H](O)[C@H]1OP(=O)([O-])[O-].[H]O[H]>>O=P([O-])([O-])O[C@@H]1[C@H](O)[C@H](O)[C@@H](OP(=O)([O-])[O-])[C@H](OP(=O)([O-])[O-])[C@H]1O.O=P([O-])([O-])O
Status: approved, chemically balanced.
Gene Ontology function: GO:0030352 inositol-1,4,5,6-tetrakisphosphate 6-phosphatase activity
Cross-references: MetaCyc RXN-10946

Enzymes curated in Swiss-Prot (5 proteins, 5 organisms):
- Homo sapiens (Human): MINPP1, Multiple inositol polyphosphate phosphatase 1 (Q9UNW1; physiological direction left-to-right; experimental; PMID:36589890)
- Rattus norvegicus (Rat): Minpp1, Multiple inositol polyphosphate phosphatase 1 (O35217; physiological direction left-to-right; experimental; PMID:9359836)
- Gallus gallus (Chicken): MINPP1, Multiple inositol polyphosphate phosphatase 1 (F1NPQ2; physiological direction left-to-right; by similarity)
- Mus musculus (Mouse): Minpp1, Multiple inositol polyphosphate phosphatase 1 (Q9Z2L6; physiological direction left-to-right; by similarity)
- Pongo abelii (Sumatran orangutan) (Pongo pygmaeus abelii): MINPP1, Multiple inositol polyphosphate phosphatase 1 (Q5R890; physiological direction left-to-right; by similarity)

Literature: PMID:36589890, PMID:9359836
